adenosyl-fluoride synthase
Rhea reaction RHEA:16661

Enzyme classification: EC 2.5.1.63, adenosyl-fluoride synthase
Equation: fluoride + S-adenosyl-L-methionine = 5'-deoxy-5'-fluoroadenosine + L-methionine
Left side:
- fluoride: CHEBI:17051; formula F, charge -1; SMILES [F-]
- S-adenosyl-L-methionine [S-adenosyl-L-methionine zwitterion]: CHEBI:59789; formula C15H23N6O5S, charge 1; SMILES C[S+](CC[C@H]([NH3+])C(=O)[O-])C[C@H]1O[C@@H](n2cnc3c(N)ncnc32)[C@H](O)[C@@H]1O
Right side:
- 5'-deoxy-5'-fluoroadenosine: CHEBI:12060; formula C10H12FN5O3, charge 0; SMILES Nc1ncnc2c1ncn2[C@@H]1O[C@H](CF)[C@@H](O)[C@H]1O
- L-methionine [L-methionine zwitterion]: CHEBI:57844; formula C5H11NO2S, charge 0; SMILES CSCC[C@H]([NH3+])C(=O)[O-]
Reaction SMILES (left to right): [F-].C[S+](CC[C@H]([NH3+])C(=O)[O-])C[C@H]1O[C@@H](N2C=NC3=C2N=CN=C3N)[C@H](O)[C@@H]1O>>NC1=C2N=CN([C@@H]3O[C@H](CF)[C@@H](O)[C@H]3O)C2=NC=N1.CSCC[C@H]([NH3+])C(=O)[O-]
Status: approved, chemically balanced.
Gene Ontology function: GO:0033846 adenosyl-fluoride synthase activity
Cross-references: MetaCyc 2.5.1.63-RXN; KEGG R09637

Enzymes curated in Swiss-Prot (5 proteins, 5 organisms):
- Actinoplanes sp. (strain N902-109): flA3, Fluorinase (R4LHX8; experimental; PMID:24449539)
- Actinopolyspora mzabensis: SAMN04487820_1174, Fluorinase (A0A1G9FQX8; experimental; PMID:31589919)
- Nocardia brasiliensis (strain ATCC 700358 / HUJEG-1): flA2, Fluorinase (W8JNL4; experimental; PMID:24449539, PMID:24795808)
- Streptantibioticus cattleyicolor (Streptomyces cattleya): flA, Fluorinase (Q70GK9; experimental; PMID:12860396, PMID:14765200, PMID:17985882)
- Streptomyces sp: flA1, Fluorinase (W0W999; physiological direction left-to-right; experimental; PMID:24449539, PMID:27739177, PMID:36996195)

Literature: PMID:14765200, PMID:36996195, PMID:11907567
